A compound

[Properties]
  Formula: C7H17N2O2
  Exact mass: 161.1290
  Mol weight: 161.22

[Reactions]
  this compound + H2O <=> L-Carnitine + Ammonia + H+ (R01922, EC 3.5.1.73)

This compound is L-Carnitinamide.
KEGG compound C02290

[Cross-references]
  PubChem: 5346
  NIKKAJI: J293.385C
